Itgam (MGI:MGI:96607)
Organism: Mus musculus
Type: Gene Ontology causal activity model

Annotated activities:
- Itgam has heparan sulfate proteoglycan binding [direct assay: PMID 8043862]
- Itgam has heparin binding [direct assay: PMID 8043862]
- Itgam acts causally upstream of or within cell-cell adhesion [genetic interaction: PMID 16093349]
- Itgam acts causally upstream of or within cellular extravasation [mutant phenotype: PMID 10528208]
- Itgam acts causally upstream of or within neutrophil chemotaxis [mutant phenotype: PMID 10528208]
- Itgam acts causally upstream of or within leukocyte cell-cell adhesion [mutant phenotype: PMID 8562500]
- Itgam acts causally upstream of or within microglia development [direct assay: PMID 20578039]
- Itgam acts causally upstream of or within leukocyte migration involved in inflammatory response [mutant phenotype: PMID 23550035]
- Itgam acts causally upstream of or within cell adhesion [genetic interaction: PMID 19342649]
- Itgam acts causally upstream of or within activated T cell proliferation [mutant phenotype: PMID 15210787]
- Itgam has opsonin binding [direct assay: PMID 12163569]
Other statements:
- Itgam (located in cell surface) [direct assay: PMID 9324354]
- Itgam (located in external side of plasma membrane (part of CD4-positive, alpha-beta T cell)) [direct assay: PMID 16973387]
- Itgam (located in external side of plasma membrane (part of CD8-positive, alpha-beta T cell)) [direct assay: PMID 16973387]
- Itgam (located in external side of plasma membrane (part of T cell)) [direct assay: PMID 19723499]
- Itgam (located in external side of plasma membrane (part of bone marrow cell)) [direct assay: PMID 15845452]
- Itgam (located in external side of plasma membrane (part of bone marrow; part of myeloid cell)) [direct assay: PMID 15795238]
- Itgam (located in external side of plasma membrane (part of macrophage)) [direct assay: PMID 12163569]
- Itgam (located in external side of plasma membrane (part of monocyte)) [direct assay: PMID 8557754]
- Itgam (located in external side of plasma membrane (part of myeloid cell)) [direct assay: PMID 20660734]
- Itgam (located in external side of plasma membrane (part of myeloid lineage restricted progenitor cell)) [direct assay: PMID 8043862]
- Itgam (located in external side of plasma membrane) [direct assay: PMID 19015308]
- Itgam (located in membrane) [direct assay: PMID 12529407]
- Itgam (located in nucleus) [direct assay: PMID 15138196]